Organism: Citrobacter koseri (strain ATCC BAA-895 / CDC 4225-83 / SGSC4696)

Sub-pathway: 1-deoxy-D-xylulose 5-phosphate from D-glyceraldehyde 3-phosphate and pyruvate
Step 1 of 1: 1-deoxy-D-xylulose-5-phosphate synthase, gene dxs (CKO_02741), UniProt A8AK34, EC 2.2.1.7
  D-glyceraldehyde 3-phosphate + pyruvate + H(+) = 1-deoxy-D-xylulose 5-phosphate + CO2 [RHEA:12605]
  Cofactors: Mg(2+), thiamine diphosphate
  Evidence for the pathway: by sequence model

Pathway: 1-deoxy-D-xylulose 5-phosphate biosynthesis (metabolic intermediate biosynthesis) in Citrobacter koseri (strain ATCC BAA-895 / CDC 4225-83 / SGSC4696).
